UHMK1 (Homo sapiens): relations recorded in Comparative Toxicogenomics Database
This database curates links between chemicals and genes. Its gene-to-gene pairs are inferred by rule, often only because both genes are linked to the same chemical, so the cited papers may not show a direct effect.

UHMK1 has its expression controlled by NOG [PMID 27188386]; PPARA [PMID 19710929].
UHMK1 has its state changed by AQP7 [PMID 11972053, 32406909]; AQP9 [PMID 11972053, 19341753, 32406909]; AS3MT [PMID 28537708, 32406909]; CTSL [PMID 23968587, 32406909]; GSTO1 [PMID 16930657, 32406909]; PNP [PMID 12928150, 19248796, 32406909]; SLCO1B1 [PMID 16479312, 32406909].
UHMK1 is affected by 17beta-estradiol [PMID 19484750, 21632981, 22217510, 23019147]; 5-azacytidine [PMID 20823114]; Delta(9)-tetrahydrocannabinol [PMID 16597638]; N(alpha)-methyl-L-tryptophan [PMID 31054353]; Resveratrol [PMID 23557933]; acrolein [PMID 32699268]; aflatoxin M1 [PMID 30928695]; alpha-pinene [PMID 32699268]; arsenite(3-) [PMID 32406909]; benzo[a]pyrene [PMID 27901495]; benzo[a]pyrene diol epoxide I [PMID 20018196]; cadmium atom [PMID 35301059]; copper(II) oxide [PMID 22077320]; coumestrol [PMID 19167446]; cyclosporin A [PMID 25562108]; dorsomorphin [PMID 27188386]; geldanamycin [PMID 26705709]; iron dichloride [PMID 35984750]; leflunomide [PMID 28988120]; mercury dichloride [PMID 27188386]; methylmercury chloride [PMID 28001369]; nickel atom [PMID 24768652]; norethisterone acetate [PMID 22217510]; ozone [PMID 32699268]; paracetamol [PMID 22230336].
UHMK1 is affected by pirinixic acid [PMID 19710929]; quercetin [PMID 21632981]; thimerosal [PMID 27188386]; trichostatin A [PMID 26272509, 27188386]; urethane [PMID 28818685]; valproic acid [PMID 27188386]; volatile organic compound [PMID 32699268]; vorinostat [PMID 27188386].
UHMK1 is in a complex with G3BP1.